Curated chemical-gene interactions, Comparative Toxicogenomics Database
Organism: Mus musculus

The compound results in decreased expression of mRNA:
- C1qa, C4b, Ctss, Gfap, Lyz1, Pah (PMID 19555370)
- Dnm1l, Mff (PMID 37739047)
- Lep (PMID 21351249)
- Nfe2l2 (PMID 22488045)
- Plaat3 (PMID 22941773)

The compound results in increased phosphorylation of protein:
- Lipe, Plin1 (PMID 22941773)
- Gsk3b (PMID 19879292)

The compound results in decreased phosphorylation of protein:
- Akt1 (PMID 21351249)
- Rela (PMID 22488045)

The compound results in increased expression of mRNA:
- Apln (PMID 21461750)
- Sirt1 (PMID 37739047)

The compound results in decreased expression of protein:
- Nfe2l2 (PMID 22488045)
- Ppargc1a (PMID 37739047)

The compound results in increased secretion of protein:
- Apln (PMID 21461750)

The compound results in increased expression of protein:
- Hmox1 (PMID 23942037)

The compound results in decreased secretion of protein:
- Lep (PMID 21351249)

The compound results in decreased activity of protein:
- Plaat3 (PMID 22941773)

Interactions in context:
- [the compound co-treated with Saxitoxin] affects the activity of ABCB1 protein (PMID 29128272)
- the compound affects the reaction [Dietary Fats affects the activity of ACE protein] (PMID 27260466)
- the compound affects the reaction [Dietary Fats affects the expression of ACE mRNA] (PMID 27260466)
- Hexachlorocyclohexane inhibits the reaction [[Resveratrol co-treated with Ascorbic Acid co-treated with the compound co-treated with Vitamin E] results in increased activity of ACHE protein] (PMID 20663516)
- [Resveratrol co-treated with Ascorbic Acid co-treated with the compound co-treated with Vitamin E] results in increased activity of ACHE protein (PMID 20663516)
- the compound inhibits the reaction [Bleomycin results in increased expression of ACTA2 mRNA] (PMID 35187969)
- the compound inhibits the reaction [Silicon results in increased expression of ACTA2 protein] (PMID 34252510)
- [the compound co-treated with Dietary Fats] results in decreased expression of AGT mRNA (PMID 27260466)
- the compound affects the reaction [Dietary Fats affects the expression of AGTR1A mRNA] (PMID 27260466)
- the compound inhibits the reaction [Dietary Fats results in decreased expression of AKT1 mRNA] (PMID 27260466)
- acadesine inhibits the reaction [the compound results in increased expression of APLN mRNA] (PMID 21461750)
- acadesine inhibits the reaction [the compound results in increased secretion of APLN protein] (PMID 21461750)
- the compound inhibits the reaction [Arsenic Trioxide results in increased expression of ATF4 mRNA] (PMID 23892647)
- the compound inhibits the reaction [Arsenic Trioxide results in increased expression of ATF4 protein] (PMID 23892647)
- the compound inhibits the reaction [Arsenic Trioxide results in increased expression of and results in increased cleavage of ATF6 protein] (PMID 23892647)
- the compound inhibits the reaction [Arsenic Trioxide results in increased expression of ATF6 mRNA] (PMID 23892647)
- the compound inhibits the reaction [Silicon results in decreased expression of ATP1A2 mRNA] (PMID 34252510)
- the compound affects the reaction [Dietary Fats affects the expression of ATP1B1 mRNA] (PMID 27260466)
- the compound promotes the reaction [Dietary Fats results in decreased expression of ATP2A2 mRNA] (PMID 27260466)
- the compound inhibits the reaction [Arsenic Trioxide results in increased expression of BAX mRNA] (PMID 23892647)
- the compound inhibits the reaction [Arsenic Trioxide results in increased expression of BBC3 mRNA] (PMID 23892647)
- Hexachlorocyclohexane inhibits the reaction [[Resveratrol co-treated with Ascorbic Acid co-treated with the compound co-treated with Vitamin E] results in increased activity of BCHE protein] (PMID 20663516)
- [Resveratrol co-treated with Ascorbic Acid co-treated with the compound co-treated with Vitamin E] results in increased activity of BCHE protein (PMID 20663516)
- the compound inhibits the reaction [Dietary Fats results in decreased expression of BCL2 mRNA] (PMID 27260466)
- the compound inhibits the reaction [Potassium Dichromate results in decreased expression of BRCA2 mRNA] (PMID 23608068)
- the compound inhibits the reaction [Sodium Fluoride results in increased expression of CAMK2A protein] (PMID 37739047)
- the compound inhibits the reaction [Arsenic Trioxide results in increased activity of CASP3 protein] (PMID 23892647)
- the compound inhibits the reaction [Cisplatin results in increased activity of CASP3 protein] (PMID 21763304)
- the compound inhibits the reaction [Cisplatin results in decreased expression of CAT mRNA] (PMID 21763304)
- the compound inhibits the reaction [Dietary Fats results in decreased activity of CAT protein] (PMID 27260466)
- the compound inhibits the reaction [Silicon results in decreased activity of CAT protein] (PMID 34252510)
- the compound inhibits the reaction [Silicon results in decreased expression of CAT mRNA] (PMID 34252510)
- the compound inhibits the reaction [Arsenic Trioxide results in increased expression of CCL2 mRNA] (PMID 22488045)
- the compound inhibits the reaction [Potassium Dichromate results in increased expression of CDX4 mRNA] (PMID 23608068)
- the compound inhibits the reaction [Bleomycin results in increased expression of COL1A1 mRNA] (PMID 35187969)
- the compound inhibits the reaction [Silicon results in increased expression of COL1A1 mRNA] (PMID 34252510)
- the compound inhibits the reaction [Silicon results in increased expression of COL3A1 mRNA] (PMID 34252510)
- the compound inhibits the reaction [Silicon results in decreased expression of COX4I1 mRNA] (PMID 34252510)
- the compound inhibits the reaction [Bleomycin results in increased expression of CYBA mRNA] (PMID 35187969)
- CYP1A1 protein affects the reaction [[the compound results in decreased activity of POR protein] inhibits the reaction [aristolochic acid I results in increased abundance of [7-(deoxyadenosin-N(6)-yl)aristolactam I co-treated with 7-(deoxyguanosin-N(2)-yl)aristolactam I co-treated with 7-(deoxyadenosin-N(6)--yl)aristolactam II]]] (PMID 21932800)
- [CYP1A1 protein co-treated with CYP1A2 protein] affects the reaction [[the compound results in decreased activity of POR protein] inhibits the reaction [aristolochic acid I results in increased abundance of [7-(deoxyadenosin-N(6)-yl)aristolactam I co-treated with 7-(deoxyguanosin-N(2)-yl)aristolactam I co-treated with 7-(deoxyadenosin-N(6)--yl)aristolactam II]]] (PMID 21932800)
- the compound affects the reaction [cyanoginosin LR affects the expression of CYP2E1 protein] (PMID 32061150)
- the compound inhibits the reaction [Arsenic Trioxide results in increased expression of DDIT3 protein] (PMID 23892647)
- the compound inhibits the reaction [Dietary Fats results in decreased expression of DIO1 mRNA] (PMID 27260466)
- the compound inhibits the reaction [Sodium Fluoride results in increased expression of DNM1L mRNA] (PMID 37739047)
- the compound inhibits the reaction [Sodium Fluoride results in increased expression of DNM1L protein] (PMID 37739047)
- the compound inhibits the reaction [Arsenic Trioxide results in increased phosphorylation of EIF2A protein] (PMID 23892647)
- the compound inhibits the reaction [Sodium Fluoride results in increased expression of FIS1 mRNA] (PMID 37739047)
- the compound inhibits the reaction [Potassium Dichromate results in increased expression of FLT1 mRNA] (PMID 23608068)
- the compound inhibits the reaction [Bleomycin results in increased expression of FN1 mRNA] (PMID 35187969)
- the compound inhibits the reaction [Potassium Dichromate results in increased expression of FRAS1 mRNA] (PMID 23608068)
- the compound inhibits the reaction [Silicon results in decreased expression of GCLC protein] (PMID 34252510)
- the compound inhibits the reaction [Dietary Fats results in increased expression of GJA1 mRNA] (PMID 27260466)
- the compound inhibits the reaction [Sodium Fluoride results in increased expression of GPT protein] (PMID 37739047)
- the compound inhibits the reaction [Dietary Fats results in increased expression of GSK3B mRNA] (PMID 27260466)
- [Dietary Fats co-treated with the compound] results in increased expression of GSTM1 mRNA (PMID 18367378)
- the compound inhibits the reaction [Potassium Dichromate results in decreased expression of GSTM7 mRNA] (PMID 23608068)
- the compound inhibits the reaction [Arsenic Trioxide results in increased expression of HMOX1 mRNA] (PMID 22488045)
- the compound inhibits the reaction [Arsenic Trioxide results in increased expression of HMOX1 protein] (PMID 22488045)
- the compound inhibits the reaction [Dietary Fats results in increased expression of HMOX1 mRNA] (PMID 27260466)
- the compound inhibits the reaction [Potassium Dichromate results in decreased expression of HS1BP3 mRNA] (PMID 23608068)
- the compound inhibits the reaction [Potassium Dichromate results in increased expression of HSD3B4 mRNA] (PMID 23608068)
- the compound inhibits the reaction [Arsenic Trioxide results in increased expression of HSPA5 protein] (PMID 23892647)
- the compound inhibits the reaction [Potassium Dichromate results in decreased expression of IL22RA2 mRNA] (PMID 23608068)
- the compound inhibits the reaction [Arsenic Trioxide results in increased expression of IL6 mRNA] (PMID 22488045)
- the compound inhibits the reaction [Silicon results in increased expression of KEAP1 protein] (PMID 34252510)
- N-(2-(4-bromocinnamylamino)ethyl)-5-isoquinolinesulfonamide inhibits the reaction [the compound results in increased phosphorylation of LIPE protein] (PMID 22941773)
- the compound inhibits the reaction [Sodium Fluoride results in increased expression of MFF mRNA] (PMID 37739047)
- the compound inhibits the reaction [Sodium Fluoride results in increased expression of MFN2 mRNA] (PMID 37739047)
- [Dietary Fats co-treated with the compound] results in decreased expression of MT1 mRNA (PMID 18367378)
- [Dietary Fats co-treated with the compound] results in decreased expression of MVD mRNA (PMID 18367378)
- [the compound co-treated with cyanoginosin LR] results in increased expression of NFE2L2 protein (PMID 32061150)
- the compound inhibits the reaction [Arsenic Trioxide results in increased expression of NFE2L2 mRNA] (PMID 22488045)
- the compound inhibits the reaction [Arsenic Trioxide results in increased expression of NFE2L2 protein] (PMID 22488045)
- the compound inhibits the reaction [Dietary Fats results in increased expression of NFE2L2 mRNA] (PMID 27260466)
- the compound inhibits the reaction [Silicon results in decreased expression of NFE2L2 protein] (PMID 34252510)
- the compound inhibits the reaction [Cisplatin results in increased expression of NOS2] (PMID 21763304)
- the compound inhibits the reaction [Lipopolysaccharides results in increased expression of NOS2 protein] (PMID 15453632)
- the compound inhibits the reaction [Dietary Fats results in decreased expression of NOS3 mRNA] (PMID 27260466)
- the compound inhibits the reaction [Bleomycin results in increased expression of NOX4 mRNA] (PMID 35187969)
- the compound inhibits the reaction [Sodium Fluoride results in decreased expression of OPA1 mRNA] (PMID 37739047)
- the compound inhibits the reaction [Potassium Dichromate results in decreased expression of PCDHB6 mRNA] (PMID 23608068)
- the compound inhibits the reaction [Sodium Fluoride results in increased expression of PINK1 mRNA] (PMID 37739047)
- [the compound results in decreased activity of POR protein] inhibits the reaction [aristolochic acid I results in increased abundance of [7-(deoxyadenosin-N(6)-yl)aristolactam I co-treated with 7-(deoxyguanosin-N(2)-yl)aristolactam I co-treated with 7-(deoxyadenosin-N(6)--yl)aristolactam II]] (PMID 21932800)
- [the compound co-treated with Silicon] results in increased expression of PPARGC1A protein (PMID 34252510)
- the compound inhibits the reaction [Sodium Fluoride results in decreased expression of PPARGC1A mRNA] (PMID 37739047)
- the compound inhibits the reaction [Sodium Fluoride results in increased expression of PRDX3 mRNA] (PMID 37739047)
- [the compound co-treated with Silicon] results in increased expression of PRKAA2 mRNA (PMID 34252510)
- the compound inhibits the reaction [Sodium Fluoride results in increased expression of PRKN mRNA] (PMID 37739047)
- the compound inhibits the reaction [Arsenic Trioxide results in increased phosphorylation of RELA protein] (PMID 22488045)
- the compound inhibits the reaction [Potassium Dichromate results in decreased expression of SEMA5A mRNA] (PMID 23608068)
- the compound inhibits the reaction [Silicon results in increased expression of SERPINE1 protein] (PMID 34252510)
- the compound inhibits the reaction [Sodium Fluoride results in decreased expression of SIRT1 mRNA] (PMID 37739047)
- the compound inhibits the reaction [Sodium Fluoride results in decreased expression of SIRT3 mRNA] (PMID 37739047)
- the compound inhibits the reaction [Arsenic Trioxide results in increased expression of SLC38A2 mRNA] (PMID 23892647)
- the compound inhibits the reaction [Bleomycin results in increased phosphorylation of SMAD2 protein] (PMID 35187969)
- the compound inhibits the reaction [Bleomycin results in increased phosphorylation of SMAD3 protein] (PMID 35187969)
- [the compound co-treated with Dietary Fats] results in decreased expression of SOD2 mRNA (PMID 27260466)
- the compound inhibits the reaction [Silicon results in decreased activity of SOD2 protein] (PMID 34252510)
- the compound inhibits the reaction [Silicon results in decreased expression of SOD2 mRNA] (PMID 34252510)
- the compound results in increased phosphorylation of and results in decreased activity of SP1 protein (PMID 21351249)
- [the compound co-treated with Silicon] results in increased expression of STK11 mRNA (PMID 34252510)
- the compound inhibits the reaction [Silicon results in decreased expression of TFAM mRNA] (PMID 34252510)
- the compound inhibits the reaction [Bleomycin results in increased expression of TGFB1 protein] (PMID 35187969)
- the compound inhibits the reaction [Silicon results in increased expression of TGFB1 protein] (PMID 34252510)
- the compound inhibits the reaction [Potassium Dichromate results in decreased expression of TGFB1I1 mRNA] (PMID 23608068)
- the compound inhibits the reaction [Dietary Fats results in increased expression of THRA mRNA] (PMID 27260466)
- the compound inhibits the reaction [Bleomycin results in increased expression of TNF mRNA] (PMID 35187969)
- the compound inhibits the reaction [Potassium Dichromate results in decreased expression of TNFRSF10B mRNA] (PMID 23608068)
- the compound inhibits the reaction [Arsenic Trioxide results in increased expression of TRIB3 mRNA] (PMID 23892647)
- the compound inhibits the reaction [Potassium Dichromate results in increased expression of TRIB3 mRNA] (PMID 23608068)
- the compound inhibits the reaction [Arsenic Trioxide results in increased expression of VEGFA mRNA] (PMID 22488045)
- the compound inhibits the reaction [Sodium Fluoride results in increased expression of WNT5A protein] (PMID 37739047)

Effects on cell and tissue processes:
- the compound inhibits the reaction [lipopolysaccharide, E coli O55-B5 results in decreased ATP biosynthetic process], in Liver (PMID 24675228)
- the compound affects the reaction [Dietary Fats affects ATP hydrolysis activity], in Heart (PMID 27260466)
- the compound affects cell cycle, in Liver (PMID 21786683)
- [the compound co-treated with Verapamil co-treated with Saxitoxin] results in increased cell death, in Hippocampus, Neurons, Cell Line (PMID 29128272)
- [the compound co-treated with Verapamil] results in increased cell death, in Hippocampus, Neurons, Cell Line (PMID 29128272)
- the compound inhibits the reaction [[Saxitoxin co-treated with Verapamil] results in increased cell death], in Hippocampus, Neurons, Cell Line (PMID 29128272)
- the compound results in decreased cell death, in Hippocampus, Neurons, Cell Line (PMID 29128272)
- the compound inhibits the reaction [Bleomycin results in increased cell population proliferation], in Skin, Myofibroblasts (PMID 35187969)
- NFE2L2 protein affects the reaction [the compound results in increased cellular detoxification of hydrogen peroxide], in Embryo, Mammalian, Fibroblasts (PMID 22308036)
- PSMB1 protein affects the reaction [the compound results in increased cellular detoxification of hydrogen peroxide], in Embryo, Mammalian, Fibroblasts (PMID 22308036)
- the compound results in increased cellular detoxification of hydrogen peroxide, in Embryo, Mammalian, Fibroblasts (PMID 22308036)
- the compound inhibits the reaction [[Silicon results in decreased cellular respiration] which results in decreased abundance of Adenosine Triphosphate], in Lung (PMID 34252510)
- [the compound co-treated with Silicon] affects cholesterol metabolic process, in Serum (PMID 34252510)
- [[the compound co-treated with Silicon] affects cholesterol metabolic process] which results in decreased abundance of Cholesterol, in Serum (PMID 34252510)
- the compound promotes the reaction [[Silicon affects cholesterol metabolic process] which results in decreased abundance of Cholesterol, HDL], in Serum (PMID 34252510)
- the compound promotes the reaction [[Silicon affects cholesterol metabolic process] which results in increased abundance of Cholesterol, LDL], in Serum (PMID 34252510)
- the compound inhibits the reaction [Bleomycin results in increased collagen fibril organization], in Skin (PMID 35187969)
- the compound inhibits the reaction [Bleomycin results in increased detection of oxidative stress], in Serum (PMID 35187969)
- the compound inhibits the reaction [Dietary Fats results in decreased glutathione biosynthetic process], in Heart (PMID 27260466)
- the compound inhibits the reaction [lipopolysaccharide, E coli O55-B5 results in decreased glutathione biosynthetic process], in Liver, Mitochondria (PMID 24675228)
- the compound results in increased glutathione biosynthetic process, in Hippocampus, Neurons, Cell Line (PMID 29128272)
- the compound inhibits the reaction [[cyanoginosin LR affects glutathione metabolic process] which results in decreased abundance of Glutathione], in Liver (PMID 32061150)
- the compound inhibits the reaction [[Silicon affects hydrogen peroxide metabolic process] which results in increased abundance of Hydrogen Peroxide], in Lung (PMID 34252510)
- the compound inhibits the reaction [Bleomycin results in increased inflammatory response], in Skin (PMID 35187969)
- the compound inhibits the reaction [Silicon results in increased leukocyte migration involved in inflammatory response], in Lung (PMID 34252510)
- 2-(4-morpholinyl)-8-phenyl-4H-1-benzopyran-4-one promotes the reaction [the compound results in increased lipid catabolic process], in Adipocytes, 3T3 Cells (PMID 22941773)
- AICA ribonucleotide inhibits the reaction [the compound results in increased lipid catabolic process], in Adipocytes, 3T3 Cells (PMID 22941773)
- cilostamide promotes the reaction [the compound results in increased lipid catabolic process], in Adipocytes, 3T3 Cells (PMID 22941773)
- N-(2-(4-bromocinnamylamino)ethyl)-5-isoquinolinesulfonamide inhibits the reaction [the compound results in increased lipid catabolic process], in Adipocytes, 3T3 Cells (PMID 22941773)
- pyrazolanthrone inhibits the reaction [the compound results in increased lipid catabolic process], in Adipocytes, 3T3 Cells (PMID 22941773)
- the compound affects lipid catabolic process, in Liver (PMID 32061150)
- [the compound affects lipid catabolic process] which results in increased abundance of Malondialdehyde, in Liver (PMID 32061150)
- the compound inhibits the reaction [[cyanoginosin LR affects lipid catabolic process] which results in increased abundance of Malondialdehyde], in Liver (PMID 32061150)
- the compound inhibits the reaction [Dietary Fats results in increased lipid catabolic process], in Heart (PMID 27260466)
- the compound results in increased lipid catabolic process, in Adipocytes, 3T3 Cells (PMID 22941773)
- [Ascorbic Acid co-treated with Vitamin E co-treated with the compound] inhibits the reaction [Hexachlorocyclohexane results in increased membrane lipid catabolic process], in Testis (PMID 21452598)
- the compound inhibits the reaction [Sodium Fluoride results in decreased mitochondrion organization], in Liver, Mitochondria (PMID 37739047)
- the compound inhibits the reaction [lipopolysaccharide, E coli O55-B5 results in increased nitric oxide biosynthetic process], in Plasma (PMID 24675228)
- the compound affects the reaction [Dietary Fats affects nitric-oxide synthase activity], in Heart (PMID 27260466)
- the compound inhibits the reaction [lipopolysaccharide, E coli O55-B5 results in decreased oxoglutarate dehydrogenase (succinyl-transferring) activity], in Liver, Mitochondria (PMID 24675228)
- the compound inhibits the reaction [Lipopolysaccharides affects positive regulation of nitric oxide biosynthetic process], in Macrophages, Cell Line (PMID 15453632)
- the compound results in increased proteasome core complex, in Embryo, Mammalian, Fibroblasts (PMID 22308036)
- the compound inhibits the reaction [Silicon results in decreased pyruvate dehydrogenase activity], in Liver (PMID 34252510)
- [the compound co-treated with Saxitoxin] results in decreased reactive oxygen species biosynthetic process, in Hippocampus, Neurons, Cell Line (PMID 29128272)
- the compound results in decreased reactive oxygen species biosynthetic process, in Hippocampus, Neurons, Cell Line (PMID 29128272)
- the compound inhibits the reaction [[cyanoginosin LR affects reactive oxygen species metabolic process] which results in increased abundance of Reactive Oxygen Species], in Liver (PMID 32061150)
- the compound inhibits the reaction [[Silicon affects reactive oxygen species metabolic process] which results in increased abundance of Reactive Oxygen Species], in Lung (PMID 34252510)
- the compound results in decreased response to oxidative stress, in Brain (PMID 17094020)
- the compound results in decreased response to oxidative stress, in Jejunum (PMID 19766202)
- the compound results in decreased response to oxidative stress, in Spleen (PMID 17094020)
- the compound results in decreased response to oxidative stress, in Kidney (PMID 17094020)
- the compound results in decreased response to oxidative stress, in Testis (PMID 17094020)
- the compound results in decreased response to oxidative stress, in Liver (PMID 17094020)
- the compound inhibits the reaction [cyanoginosin LR results in decreased superoxide dismutase activity], in Liver (PMID 32061150)
- the compound results in increased superoxide dismutase activity, in Liver (PMID 32061150)
- the compound inhibits the reaction [[Silicon affects triglyceride metabolic process] which results in increased abundance of Triglycerides], in Serum (PMID 34252510)
- the compound inhibits the reaction [lipopolysaccharide, E coli O55-B5 results in decreased ubiquinol-cytochrome-c reductase activity], in Liver, Mitochondria (PMID 24675228)

Compound: Thioctic Acid (MeSH D008063)
